Palm Oil (part 2 of 2)
Mus musculus, Comparative Toxicogenomics Database, MeSH D000073878

- [Palm Oil co-treated with 3,4,5,3',4'-pentachlorobiphenyl] results in increased expression of DDIT3 mRNA (PMID 39197524)
- [Palm Oil analog co-treated with 3,4,5,3',4'-pentachlorobiphenyl] results in increased expression of FASN mRNA (PMID 39197524)
- [Palm Oil analog co-treated with 3,4,5,3',4'-pentachlorobiphenyl] results in decreased expression of FIS1 mRNA (PMID 39197524)
- [Palm Oil co-treated with 3,4,5,3',4'-pentachlorobiphenyl] results in decreased expression of FIS1 mRNA (PMID 39197524)
- [Palm Oil analog co-treated with 3,4,5,3',4'-pentachlorobiphenyl] results in decreased expression of GADD45B mRNA (PMID 39197524)
- [Palm Oil co-treated with 3,4,5,3',4'-pentachlorobiphenyl] results in decreased expression of GADD45B mRNA (PMID 39197524)
- [Palm Oil analog co-treated with 3,4,5,3',4'-pentachlorobiphenyl] results in increased activity of GPT protein (PMID 39197524)
- [Palm Oil co-treated with 3,4,5,3',4'-pentachlorobiphenyl] results in increased activity of GPT protein (PMID 39197524)
- [3,4,5,3',4'-pentachlorobiphenyl co-treated with Palm Oil analog] results in increased expression of IL6 protein (PMID 39197524)
- [3,4,5,3',4'-pentachlorobiphenyl co-treated with Palm Oil] results in increased expression of IL6 protein (PMID 39197524)
- [Palm Oil analog co-treated with 3,4,5,3',4'-pentachlorobiphenyl] results in increased expression of INS1 protein (PMID 39197524)
- [Palm Oil co-treated with 3,4,5,3',4'-pentachlorobiphenyl] results in increased expression of INS1 protein (PMID 39197524)
- [Palm Oil analog co-treated with 3,4,5,3',4'-pentachlorobiphenyl] results in decreased expression of MFF mRNA (PMID 39197524)
- [Palm Oil co-treated with 3,4,5,3',4'-pentachlorobiphenyl] results in decreased expression of MFF mRNA (PMID 39197524)
- [Palm Oil analog co-treated with 3,4,5,3',4'-pentachlorobiphenyl] results in decreased expression of MFN2 mRNA (PMID 39197524)
- [Palm Oil co-treated with 3,4,5,3',4'-pentachlorobiphenyl] results in decreased expression of MFN2 mRNA (PMID 39197524)
- [Palm Oil analog co-treated with 3,4,5,3',4'-pentachlorobiphenyl] results in increased activity of MMP9 protein (PMID 39197524)
- [Palm Oil co-treated with 3,4,5,3',4'-pentachlorobiphenyl] results in increased activity of MMP9 protein (PMID 39197524)
- [Palm Oil analog co-treated with 3,4,5,3',4'-pentachlorobiphenyl] results in increased expression of OPA1 mRNA (PMID 39197524)
- [Palm Oil co-treated with 3,4,5,3',4'-pentachlorobiphenyl] results in increased expression of OPA1 mRNA (PMID 39197524)
- [Palm Oil analog co-treated with 3,4,5,3',4'-pentachlorobiphenyl] results in increased expression of PPARG mRNA (PMID 39197524)
- [Palm Oil analog co-treated with 3,4,5,3',4'-pentachlorobiphenyl] results in decreased expression of PPARGC1A mRNA (PMID 39197524)
- [Palm Oil analog co-treated with 3,4,5,3',4'-pentachlorobiphenyl] results in decreased expression of PPARGC1A protein (PMID 39197524)
- [Palm Oil co-treated with 3,4,5,3',4'-pentachlorobiphenyl] results in decreased expression of PPARGC1A protein (PMID 39197524)
- [Palm Oil analog co-treated with 3,4,5,3',4'-pentachlorobiphenyl] results in increased expression of SMAD3 mRNA (PMID 39197524)
- [Palm Oil co-treated with 3,4,5,3',4'-pentachlorobiphenyl] results in increased expression of SMAD3 mRNA (PMID 39197524)
- [Palm Oil analog co-treated with 3,4,5,3',4'-pentachlorobiphenyl] results in increased expression of SREBF1 mRNA (PMID 39197524)
- [Palm Oil analog co-treated with 3,4,5,3',4'-pentachlorobiphenyl] results in increased expression of SREBF1 protein (PMID 39197524)
- [Palm Oil co-treated with 3,4,5,3',4'-pentachlorobiphenyl] results in increased expression of SREBF1 mRNA (PMID 39197524)
- [Palm Oil co-treated with 3,4,5,3',4'-pentachlorobiphenyl] results in increased expression of SREBF1 protein (PMID 39197524)
- [Palm Oil analog co-treated with 3,4,5,3',4'-pentachlorobiphenyl] results in increased expression of TGFB1 mRNA (PMID 39197524)
- [Palm Oil co-treated with 3,4,5,3',4'-pentachlorobiphenyl] results in increased expression of TGFB1 mRNA (PMID 39197524)
- [3,4,5,3',4'-pentachlorobiphenyl co-treated with Palm Oil analog] results in increased expression of TNF protein (PMID 39197524)
- [3,4,5,3',4'-pentachlorobiphenyl co-treated with Palm Oil] results in increased expression of TNF protein (PMID 39197524)

Effects on cell and tissue processes:
- [Palm Oil analog co-treated with 3,4,5,3',4'-pentachlorobiphenyl] affects carbohydrate metabolic process, in Liver (PMID 39197524)
- Palm Oil affects cholesterol metabolic process, in Plasma (PMID 39197524)
- [Palm Oil affects cholesterol metabolic process] which results in increased abundance of Cholesterol, in Plasma (PMID 39197524)
- Palm Oil analog affects cholesterol metabolic process, in Plasma (PMID 39197524)
- [Palm Oil analog affects cholesterol metabolic process] which results in increased abundance of Cholesterol, in Plasma (PMID 39197524)
- [Palm Oil co-treated with 3,4,5,3',4'-pentachlorobiphenyl] affects cholesterol metabolic process, in Liver (PMID 39197524)
- [[Palm Oil co-treated with 3,4,5,3',4'-pentachlorobiphenyl] affects cholesterol metabolic process] which results in increased abundance of Cholesterol, in Liver (PMID 39197524)
- [Palm Oil analog co-treated with 3,4,5,3',4'-pentachlorobiphenyl] results in increased collagen fibril organization, in Liver (PMID 39197524)
- [[Palm Oil analog co-treated with 3,4,5,3',4'-pentachlorobiphenyl] results in increased collagen fibril organization] which results in increased abundance of Hydroxyproline, in Liver (PMID 39197524)
- Palm Oil analog results in increased collagen fibril organization, in Liver (PMID 39197524)
- [Palm Oil co-treated with 3,4,5,3',4'-pentachlorobiphenyl] results in increased collagen fibril organization, in Liver (PMID 39197524)
- [[Palm Oil co-treated with 3,4,5,3',4'-pentachlorobiphenyl] results in increased collagen fibril organization] which results in increased abundance of Hydroxyproline, in Liver (PMID 39197524)
- Palm Oil results in increased collagen fibril organization, in Liver (PMID 39197524)
- Palm Oil affects fatty acid metabolic process, in Liver (PMID 39197524)
- [Palm Oil affects fatty acid metabolic process] which results in decreased abundance of adrenic acid, in Liver (PMID 39197524)
- [Palm Oil affects fatty acid metabolic process] which results in decreased abundance of docosapentaenoic acid, in Liver (PMID 39197524)
- [Palm Oil affects fatty acid metabolic process] which results in decreased abundance of eicosenoic acid, in Liver (PMID 39197524)
- [Palm Oil affects fatty acid metabolic process] which results in decreased abundance of lauric acid, in Liver (PMID 39197524)
- [Palm Oil affects fatty acid metabolic process] which results in decreased abundance of lignoceric acid, in Liver (PMID 39197524)
- [Palm Oil affects fatty acid metabolic process] which results in decreased abundance of nervonic acid, in Liver (PMID 39197524)
- [Palm Oil affects fatty acid metabolic process] which results in decreased abundance of Oleic Acid, in Liver (PMID 39197524)
- [Palm Oil affects fatty acid metabolic process] which results in increased abundance of 9-tetradecenoic acid, in Liver (PMID 39197524)
- [Palm Oil affects fatty acid metabolic process] which results in increased abundance of gamma-Linolenic Acid, in Liver (PMID 39197524)
- [Palm Oil affects fatty acid metabolic process] which results in increased abundance of margaric acid, in Liver (PMID 39197524)
- [Palm Oil affects fatty acid metabolic process] which results in increased abundance of Myristic Acid, in Liver (PMID 39197524)
- [Palm Oil affects fatty acid metabolic process] which results in increased abundance of Palmitic Acid, in Liver (PMID 39197524)
- [Palm Oil affects fatty acid metabolic process] which results in increased abundance of pentadecanoic acid, in Liver (PMID 39197524)
- [Palm Oil affects fatty acid metabolic process] which results in increased abundance of tricosanoic acid, in Liver (PMID 39197524)
- Palm Oil analog affects fatty acid metabolic process, in Liver (PMID 39197524)
- [Palm Oil analog affects fatty acid metabolic process] which results in decreased abundance of adrenic acid, in Liver (PMID 39197524)
- [Palm Oil analog affects fatty acid metabolic process] which results in decreased abundance of behenic acid, in Liver (PMID 39197524)
- [Palm Oil analog affects fatty acid metabolic process] which results in decreased abundance of docosapentaenoic acid, in Liver (PMID 39197524)
- [Palm Oil analog affects fatty acid metabolic process] which results in decreased abundance of gamma-Linolenic Acid, in Liver (PMID 39197524)
- [Palm Oil analog affects fatty acid metabolic process] which results in decreased abundance of lauric acid, in Liver (PMID 39197524)
- [Palm Oil analog affects fatty acid metabolic process] which results in decreased abundance of lignoceric acid, in Liver (PMID 39197524)
- [Palm Oil analog affects fatty acid metabolic process] which results in decreased abundance of Linoleic Acid, in Liver (PMID 39197524)
- [Palm Oil analog affects fatty acid metabolic process] which results in decreased abundance of nervonic acid, in Liver (PMID 39197524)
- [Palm Oil analog affects fatty acid metabolic process] which results in increased abundance of elaidic acid, in Liver (PMID 39197524)
- [Palm Oil analog affects fatty acid metabolic process] which results in increased abundance of Oleic Acid, in Liver (PMID 39197524)
- [Palm Oil analog affects fatty acid metabolic process] which results in increased abundance of Palmitic Acid, in Liver (PMID 39197524)
- [Palm Oil analog co-treated with 3,4,5,3',4'-pentachlorobiphenyl] affects fatty acid metabolic process, in Liver (PMID 39197524)
- [[Palm Oil analog co-treated with 3,4,5,3',4'-pentachlorobiphenyl] affects fatty acid metabolic process] which results in decreased abundance of arachidic acid, in Liver (PMID 39197524)
- [[Palm Oil analog co-treated with 3,4,5,3',4'-pentachlorobiphenyl] affects fatty acid metabolic process] which results in decreased abundance of Arachidonic Acid, in Liver (PMID 39197524)
- [[Palm Oil analog co-treated with 3,4,5,3',4'-pentachlorobiphenyl] affects fatty acid metabolic process] which results in decreased abundance of behenic acid, in Liver (PMID 39197524)
- [[Palm Oil analog co-treated with 3,4,5,3',4'-pentachlorobiphenyl] affects fatty acid metabolic process] which results in decreased abundance of gamma-Linolenic Acid, in Liver (PMID 39197524)
- [[Palm Oil analog co-treated with 3,4,5,3',4'-pentachlorobiphenyl] affects fatty acid metabolic process] which results in decreased abundance of lauric acid, in Liver (PMID 39197524)
- [[Palm Oil analog co-treated with 3,4,5,3',4'-pentachlorobiphenyl] affects fatty acid metabolic process] which results in decreased abundance of Myristic Acid, in Liver (PMID 39197524)
- [[Palm Oil analog co-treated with 3,4,5,3',4'-pentachlorobiphenyl] affects fatty acid metabolic process] which results in increased abundance of 9-tetradecenoic acid, in Liver (PMID 39197524)
- [[Palm Oil analog co-treated with 3,4,5,3',4'-pentachlorobiphenyl] affects fatty acid metabolic process] which results in increased abundance of eicosenoic acid, in Liver (PMID 39197524)
- [[Palm Oil analog co-treated with 3,4,5,3',4'-pentachlorobiphenyl] affects fatty acid metabolic process] which results in increased abundance of elaidic acid, in Liver (PMID 39197524)
- [[Palm Oil analog co-treated with 3,4,5,3',4'-pentachlorobiphenyl] affects fatty acid metabolic process] which results in increased abundance of Oleic Acid, in Liver (PMID 39197524)
- [[Palm Oil analog co-treated with 3,4,5,3',4'-pentachlorobiphenyl] affects fatty acid metabolic process] which results in increased abundance of tricosanoic acid, in Liver (PMID 39197524)
- [Palm Oil co-treated with 3,4,5,3',4'-pentachlorobiphenyl] affects fatty acid metabolic process, in Liver (PMID 39197524)
- [[Palm Oil co-treated with 3,4,5,3',4'-pentachlorobiphenyl] affects fatty acid metabolic process] which results in decreased abundance of arachidic acid, in Liver (PMID 39197524)
- [[Palm Oil co-treated with 3,4,5,3',4'-pentachlorobiphenyl] affects fatty acid metabolic process] which results in decreased abundance of Arachidonic Acid, in Liver (PMID 39197524)
- [[Palm Oil co-treated with 3,4,5,3',4'-pentachlorobiphenyl] affects fatty acid metabolic process] which results in decreased abundance of behenic acid, in Liver (PMID 39197524)
- [[Palm Oil co-treated with 3,4,5,3',4'-pentachlorobiphenyl] affects fatty acid metabolic process] which results in decreased abundance of docosapentaenoic acid, in Liver (PMID 39197524)
- [[Palm Oil co-treated with 3,4,5,3',4'-pentachlorobiphenyl] affects fatty acid metabolic process] which results in decreased abundance of gamma-Linolenic Acid, in Liver (PMID 39197524)
- [[Palm Oil co-treated with 3,4,5,3',4'-pentachlorobiphenyl] affects fatty acid metabolic process] which results in decreased abundance of lauric acid, in Liver (PMID 39197524)
- [[Palm Oil co-treated with 3,4,5,3',4'-pentachlorobiphenyl] affects fatty acid metabolic process] which results in decreased abundance of lignoceric acid, in Liver (PMID 39197524)
- [[Palm Oil co-treated with 3,4,5,3',4'-pentachlorobiphenyl] affects fatty acid metabolic process] which results in increased abundance of 9-tetradecenoic acid, in Liver (PMID 39197524)
- [[Palm Oil co-treated with 3,4,5,3',4'-pentachlorobiphenyl] affects fatty acid metabolic process] which results in increased abundance of elaidic acid, in Liver (PMID 39197524)
- [[Palm Oil co-treated with 3,4,5,3',4'-pentachlorobiphenyl] affects fatty acid metabolic process] which results in increased abundance of Oleic Acid, in Liver (PMID 39197524)
- Palm Oil affects glucose metabolic process, in Plasma (PMID 39197524)
- [Palm Oil affects glucose metabolic process] which results in increased abundance of Glucose, in Plasma (PMID 39197524)
- Palm Oil analog affects glucose metabolic process, in Plasma (PMID 39197524)
- [Palm Oil analog affects glucose metabolic process] which results in increased abundance of Glucose, in Plasma (PMID 39197524)
- [Palm Oil analog co-treated with 3,4,5,3',4'-pentachlorobiphenyl] affects glucose metabolic process, in Plasma (PMID 39197524)
- [[Palm Oil analog co-treated with 3,4,5,3',4'-pentachlorobiphenyl] affects glucose metabolic process] which results in increased abundance of Glucose, in Plasma (PMID 39197524)
- [Palm Oil co-treated with 3,4,5,3',4'-pentachlorobiphenyl] affects glucose metabolic process, in Plasma (PMID 39197524)
- [[Palm Oil co-treated with 3,4,5,3',4'-pentachlorobiphenyl] affects glucose metabolic process] which results in increased abundance of Glucose, in Plasma (PMID 39197524)
- [Palm Oil analog co-treated with 3,4,5,3',4'-pentachlorobiphenyl] results in increased inflammatory response, in Liver (PMID 39197524)
- [Palm Oil analog co-treated with 3,4,5,3',4'-pentachlorobiphenyl] results in increased L-aspartate:2-oxoglutarate aminotransferase activity, in Plasma (PMID 39197524)
- [Palm Oil co-treated with 3,4,5,3',4'-pentachlorobiphenyl] results in increased L-aspartate:2-oxoglutarate aminotransferase activity, in Plasma (PMID 39197524)
- [Palm Oil analog co-treated with 3,4,5,3',4'-pentachlorobiphenyl] affects triglyceride metabolic process, in Plasma (PMID 39197524)
- [Palm Oil analog co-treated with 3,4,5,3',4'-pentachlorobiphenyl] affects triglyceride metabolic process, in Liver (PMID 39197524)
- [[Palm Oil analog co-treated with 3,4,5,3',4'-pentachlorobiphenyl] affects triglyceride metabolic process] which results in increased abundance of Triglycerides, in Plasma (PMID 39197524)
- [[Palm Oil analog co-treated with 3,4,5,3',4'-pentachlorobiphenyl] affects triglyceride metabolic process] which results in increased abundance of Triglycerides, in Liver (PMID 39197524)
- [Palm Oil co-treated with 3,4,5,3',4'-pentachlorobiphenyl] affects triglyceride metabolic process, in Liver (PMID 39197524)
- [[Palm Oil co-treated with 3,4,5,3',4'-pentachlorobiphenyl] affects triglyceride metabolic process] which results in increased abundance of Triglycerides, in Liver (PMID 39197524)
